Clofenamide (JAN/INN)
KEGG drug D01822

Properties:
Formula: C6H7ClN2O4S2
Exact mass: 269.9536
Mol weight: 270.72

Efficacy:
Diuretic, Carbonic anhydrase inhibitor

Class:
Cardiovascular agent
DG03231  Antihypertensive
DG02992  Thiazide related diuretic
DG01690  Sulfonamide diuretic
DG02992  Thiazide related diuretic
DG01534  Carbonic anhydrase inhibitor

Classification:
Anatomical Therapeutic Chemical (ATC) classification > C CARDIOVASCULAR SYSTEM > C03 DIURETICS > C03B LOW-CEILING DIURETICS, EXCL. THIAZIDES > C03BA Sulfonamides, plain > C03BA07 Clofenamide
Drug groups > Cardiovascular agent > DG03231  Antihypertensive > DG02992  Thiazide related diuretic
Drug groups > Cardiovascular agent > DG01690  Sulfonamide diuretic > DG02992  Thiazide related diuretic
Drug groups > Cardiovascular agent > DG01534  Carbonic anhydrase inhibitor
Target-based classification of drugs > Enzymes > Lyases (EC4) > Aldehyde-lyases > CA

Comment:
Sulfonamide derivative
ATC code: C03BA07

Cross-references:
CAS: 671-95-4
PubChem: 7848884
ChEBI: 31418
LigandBox: D01822
J-GLOBAL: J4.524A
